Organism: Homo sapiens
Source: PanglaoDB, cell type

Members (35):
1. B4GALNT1, BMP4, BMP5, CALB2, CD248, CDH11, COL15A1, COL4A1, DES, FAP, GDF10, ICAM1, ICAM3, ITGA4, ITGAV, KIT, LAMC2, LUM, MADCAM1, MME, MMP1, MMP2, MMP9, MMRN2, PDGFRA, PDGFRB, PECAM1, SNED1, TLR1, TLR2, TLR3, TLR4, TNC, VCAM1, WNT2

Category: Stromal cells